Target: PTPN11
Organism: Homo sapiens
Identifier: Q06124
Protein name: Tyrosine-protein phosphatase non-receptor type 11

Regulation collected from pathway and interaction resources:
1. GRB2 (Growth factor receptor-bound protein 2) acts on PTPN11 [Adhesome, BioGRID, Cui2007, DOMINO, ELM, HINT, HPRD, InnateDB, IntAct, KEGG, Lit-BM-17, NetPath, REACH, SPIKE, Wang; PMID 10080542, 10212213, 10592173, 10747947, 11432792, 11602579, 11684012, 19380743, 7522233, 7523381, 8041791, 8702859, 8959326, 8978300, 8995399, 9361008, 9362449, 9632781, 9824671, 12577067, 20473329, 21706016, 31585087, 33961781, 8647120, 8943348, 12531430, 7534299, 10973965, 15010462, 15882975, 16371368, 9254654, 9660791, 9804835, 26088100, 30605687, 16189514]
2. GAB1 (GRB2-associated-binding protein 1) activates or inhibits PTPN11 [Adhesome, BioGRID, CancerCellMap, Cui2007, DOMINO, HINT, HPRD, InnateDB, IntAct, KEGG, Lit-BM-17, NetPath, REACH, SPIKE, Wang; PMID 10194437, 10592173, 11027663, 11278704, 11323411, 11453982, 11940581, 12855672, 14665621, 14701753, 15574420, 18577518, 20308328, 9658397, 9804835, 10788507, 8596638, 20473329, 10068651, 10871282, 11134009, 24728074, 14982882, 9632795, 30605687, 17145710, 11779868, 23180781, 23331499]
3. PDGFRB (Platelet-derived growth factor receptor beta) activates PTPN11 [BioGRID, CA1, Cui2007, HINT, HPRD, HPRD-phos, IntAct, Li2012, Lit-BM-17, PhosphoNetworks, PhosphoPoint, PhosphoSite, SIGNOR, SPIKE, SignaLink3, Wang, dbPTM, iPTMnet, phosphoELM; PMID 7691811, 7688466, 8226787, 11266449, 12614164, 23922991, 7530043, 8119896, 8538796, 8041791, 12681492, 23397142, 8183548, 11684012, 12522270, 12531430, 12721296, 16094384, 8622870, 8959326, 16189514, 23331499, 17287340, 18083107, 19534553, 19690332]
4. GAB2 (GRB2-associated-binding protein 2) activates PTPN11 [HINT, HPRD, InnateDB, IntAct, KEGG, Lit-BM-17, NetPath, SPIKE, TCRcuration, Wang; PMID 11334882, 15170389, 16253990, 19172738, 19909739, 10068651, 11287610, 11812650, 11027663, 11782427, 21636860, 10391903, 10871282, 12135708, 14982882, 15356145, 10973965, 11572860, 15010462, 18725415, 18950707, 9885561, 17145710, 23109003]
5. EGFR (Epidermal growth factor receptor) activates PTPN11 [BioGRID, CancerCellMap, DOMINO, HINT, HPRD, InnateDB, IntAct, KEGG, Lit-BM-17, NetPath, PhosphoPoint, REACH, SIGNOR, SPIKE, Sparser, Wang; PMID 7588774, 7673163, 8197172, 16273093, 16729043, 20473329, 22973453, 28065597, 8959326, 11223155, 14560030, 12270932, 35512704, 9756944, 12577067, 19427850, 30605687]
6. ALK (ALK tyrosine kinase receptor) activates PTPN11 [HPRD, Kinexus, PhosphoSite, Wang, phosphoELM; PMID 12522270, 11684012, 12531430, 12721296, 15710330, 17483340, 18320059, 19223540, 32076487, 34301842, 34692535, 8041791]
7. SIRPA (Tyrosine-protein phosphatase non-receptor type substrate 1) activates or inhibits PTPN11 [Adhesome, HINT, HPRD, NetPath, SPIKE, SignaLink3, Wang; PMID 11036942, 18233962, 18471880, 9062191, 19299420, 20473329, 33961781, 8943344, 12483539, 18450421, 11779860, 23331499]
8. PDGFRA (Platelet-derived growth factor receptor alpha) acts on PTPN11 [BioGRID, HINT, HPRD, PhosphoPoint, PhosphoSite, SPIKE, Wang; PMID 21996738, 8943348, 8959326, 11684012, 12522270, 12531430, 12721296, 16094384, 8041791, 8622870, 16189514]
9. IRS1 (Insulin receptor substrate 1) activates or inhibits PTPN11 [Adhesome, BioGRID, HINT, HPRD, Lit-BM-17, NetPath, SPIKE, Wang; PMID 10660596, 11781100, 7513703, 7935386, 8505282, 9303488, 9756938, 9535915, 36114179, 11788580]
10. FRS2 (Fibroblast growth factor receptor substrate 2) activates PTPN11 [Cui2007, HINT, HPRD, IntAct, Lit-BM-17, MPPI, NetPath, SIGNOR, SPIKE, SignaLink3, Wang; PMID 10650943, 29997244, 9632781, 11447289, 11360177, 25159185, 12974390, 16189514, 23331499]
11. IL6ST (Interleukin-6 receptor subunit beta) inhibits PTPN11 [BioGRID, HINT, HPRD, NetPath, SPIKE, Wang; PMID 10946280, 10777583, 9388212, 12403768, 9195977, 12040451, 8978300, 9632795]
12. JAK1 (Tyrosine-protein kinase JAK1) activates PTPN11 [HPRD, InnateDB, KEGG, Kinexus, NetPath, PhosphoPoint, SIGNOR, SignaLink3, Wang; PMID 11036942, 12403768, 8995399, 12270932, 8790359, 9794795, 21071413, 23331499]
13. PTK2 (Focal adhesion kinase 1) inhibits PTPN11 [Adhesome, HPRD, IntAct, PhosphoPoint, SPIKE; PMID 10082579, 10655584, 19698715, 21726809, 7589239, 8986614, 16354697, 16189514]
14. JAK2 (Tyrosine-protein kinase JAK2) activates PTPN11 [HINT, HPRD, KEGG, Kinexus, NetPath, PhosphoPoint, SIGNOR, SignaLink3, Wang; PMID 8639815, 8995399, 7559603, 8912646, 9794795, 21071413, 23331499]
15. ERBB2 (Receptor tyrosine-protein kinase erbB-2) activates PTPN11 [DOMINO, HINT, HPRD, IntAct, Lit-BM-17, PhosphoPoint, SPIKE, Wang; PMID 16273093, 22973453, 28065597, 16729043, 35512704, 9756944]
16. PDCD1 (Programmed cell death protein 1) activates PTPN11 [HINT, IntAct, KEGG-MEDICUS, TCRcuration; PMID 15240681, 28046066, 32064351, 11160222, 15358536, 23109003]
17. CTLA4 (Cytotoxic T-lymphocyte protein 4) acts on PTPN11 [HPRD, TCRcuration, Wang; PMID 8638161, 11905831, 15790353, 16107703, 23109003]
18. IGF1R (Insulin-like growth factor 1 receptor) acts on PTPN11 [HINT, HPRD, IntAct, Lit-BM-17, NetworKIN, PhosphoPoint, Wang; PMID 28065597, 7642582, 8895367, 17570479, 10082579]
19. INSR (Insulin receptor) activates PTPN11 [Adhesome, BioGRID, HINT, HPRD, IntAct, Li2012, PhosphoPoint, Wang; PMID 7493946, 8135823, 9593725, 9832615, 8895367]
20. KIT (Mast/stem cell growth factor receptor Kit) activates PTPN11 [BioGRID, Cui2007, HINT, HPRD, LMPID, Lit-BM-17, NetPath, PhosphoPoint, SIGNOR, SPIKE, Wang; PMID 7523381, 9528781, 23416972, 24728074, 22806893]
21. LEPR (Leptin receptor) activates PTPN11 [HINT, HPRD, Lit-BM-17, NetPath, SIGNOR; PMID 11342028, 9600917, 11018044, 10449753, 11085989]
22. PXN (Paxillin) inhibits PTPN11 [Adhesome, CancerCellMap, HPRD, IntAct, Lit-BM-17, NetPath, SPIKE; PMID 10082579, 10655584, 14665621, 8986614, 23397142]
23. STAT3 (Signal transducer and activator of transcription 3) activates or inhibits PTPN11 [Adhesome, BioGRID, HPRD, NetPath, SPIKE, Wang; PMID 10409724, 11594781, 36362294, 12040451, 16189514]
24. SOCS3 (Suppressor of cytokine signaling 3) inhibits PTPN11 [BioGRID, HPRD, NetPath, SPIKE, Wang; PMID 17138568, 12403768, 10777583, 11356008]
25. SOS1 (Son of sevenless homolog 1) acts on PTPN11 [Adhesome, HPRD, NetPath, REACH, SPIKE, Wang; PMID 9344843, 9632781, 12577067, 30605687]
26. ABL1 (Tyrosine-protein kinase ABL1) activates PTPN11 [REACH, SIGNOR, SPIKE, Sparser; PMID 18827006, 20841568, 8195176]
27. ERBB4 (Receptor tyrosine-protein kinase erbB-4) acts on PTPN11 [DOMINO, HINT, PhosphoPoint, SPIKE; PMID 16729043, 22973453, 28065597]
28. FYN (Tyrosine-protein kinase Fyn) activates PTPN11 [Adhesome, HPRD, PhosphoPoint, PhosphoSite, SPIKE, Wang, phosphoELM; PMID 10212213, 11157475, 16713569]
29. KDR (Vascular endothelial growth factor receptor 2) activates PTPN11 [HINT, HPRD, PhosphoPoint, Wang; PMID 16339483, 28065597, 9405464]
30. KIR2DL1 (Killer cell immunoglobulin-like receptor 2DL1) activates PTPN11 [InnateDB, KEGG, Lit-BM-17, Wang; PMID 18574028, 19828694, 9751747]
31. MET (Hepatocyte growth factor receptor) acts on PTPN11 [HINT, HPRD, IntAct, Lit-BM-17, PhosphoPoint, SPIKE; PMID 18579758, 8662733, 24728074]
32. SRC (Proto-oncogene tyrosine-protein kinase Src) acts on PTPN11 [Adhesome, HINT, HPRD, PhosphoPoint; PMID 14687660, 20308328, 8959326]
33. DDR1 (Epithelial discoidin domain-containing receptor 1) activates PTPN11 [HPRD, PhosphoPoint, SIGNOR, SPIKE; PMID 16337946, 16611743]
34. EPHA2 (Ephrin type-A receptor 2) acts on PTPN11 [BioGRID, HINT, HPRD, IntAct, PhosphoPoint; PMID 10655584, 28065597]
35. ERBB3 (Receptor tyrosine-protein kinase erbB-3) activates PTPN11 [HINT, Wang; PMID 22973453, 28065597]
36. LCK (Tyrosine-protein kinase Lck) acts on PTPN11 [HPRD, PhosphoPoint, SPIKE, Wang; PMID 10617656, 16189514]
37. PIK3CA (Phosphatidylinositol 4,5-bisphosphate 3-kinase catalytic subunit alpha isoform) activates PTPN11 [Adhesome, Wang; PMID 10386953, 7522233]
38. PRKCA (Protein kinase C alpha type) activates PTPN11 [Adhesome, HPRD, HPRD-phos, Kinexus, PhosphoPoint, PhosphoSite, SIGNOR, Wang, iPTMnet, phosphoELM; PMID 11781100, 16055440]
39. PTPN1 (Tyrosine-protein phosphatase non-receptor type 1) acts on PTPN11 [Adhesome, DEPOD; PMID 8615784, 21123182]
40. SIGLEC10 (Sialic acid-binding Ig-like lectin 10) activates PTPN11 [InnateDB, KEGG; PMID 11328818, 11733002]
41. TIE1 (Tyrosine-protein kinase receptor Tie-1) acts on PTPN11 [HPRD, PhosphoPoint, SPIKE; PMID 10949653, 16189514]
42. VAV2 (Guanine nucleotide exchange factor VAV2) inhibits PTPN11 [Adhesome, NetPath; PMID 10592173, 12577067]
43. VAV3 (Guanine nucleotide exchange factor VAV3) inhibits PTPN11 [Adhesome, NetPath; PMID 10592173, 12577067]
44. AXL (Tyrosine-protein kinase receptor UFO) acts on PTPN11 [HPRD, InnateDB, PhosphoPoint; PMID 15507525]
45. BCR (Breakpoint cluster region protein) acts on PTPN11 [HPRD, PhosphoPoint, Wang; PMID 12115002]
46. CHUK (Inhibitor of nuclear factor kappa-B kinase subunit alpha) acts on PTPN11 [CancerCellMap, HPRD, NetPath, PhosphoPoint, SPIKE, Wang; PMID 11136824]
47. FCRL3 (Fc receptor-like protein 3) activates PTPN11 [SIGNOR; PMID 12051764]
48. FGF2 (Fibroblast growth factor 2) acts on PTPN11 [REACH, Wang; PMID 33033382]
49. FGFR2 (Fibroblast growth factor receptor 2) acts on PTPN11 [RLIMS-P, Wang; PMID 23420874]
50. FLT1 (Vascular endothelial growth factor receptor 1) acts on PTPN11 [HPRD, PhosphoPoint, Wang; PMID 9600074]
51. FLT3 (Receptor-type tyrosine-protein kinase FLT3) activates PTPN11 [SIGNOR; PMID 16684964]
52. FLT4 (Vascular endothelial growth factor receptor 3) acts on PTPN11 [HPRD, PhosphoPoint; PMID 15102829]
53. HOOK1 (Protein Hook homolog 1) inhibits PTPN11 [SIGNOR; PMID 25331952]
54. IL6 (Interleukin-6) activates PTPN11 [REACH, RLIMS-P, Sparser, Wang; PMID 19187270]
55. KIR2DL3 (Killer cell immunoglobulin-like receptor 2DL3) activates PTPN11 [KEGG, Lit-BM-17, Wang; PMID 8648092]
56. KIR2DL5A (Killer cell immunoglobulin-like receptor 2DL5A) activates PTPN11 [HPRD, Wang; PMID 15187115]
57. KIR3DL1 (Killer cell immunoglobulin-like receptor 3DL1) activates PTPN11 [InnateDB, KEGG, Wang; PMID 15187115]
58. KLRC1 (NKG2-A/NKG2-B type II integral membrane protein) activates PTPN11 [HPRD, Wang; PMID 9485206]
59. MAP3K4 (Mitogen-activated protein kinase kinase kinase 4) acts on PTPN11 [HPRD, PhosphoPoint; PMID 15601262]
60. MAPK3 (Mitogen-activated protein kinase 3) inhibits (majority of sources) or activates PTPN11 [HPRD, PhosphoPoint, SPIKE, Wang; PMID 8197172]
61. NTRK1 (High affinity nerve growth factor receptor) acts on PTPN11 [HPRD, PhosphoPoint; PMID 9282923]
62. NTRK2 (BDNF/NT-3 growth factors receptor) acts on PTPN11 [HPRD, PhosphoPoint; PMID 10386953]
63. PIK3CG (Phosphatidylinositol 4,5-bisphosphate 3-kinase catalytic subunit gamma isoform) inhibits PTPN11 [HPRD, Wang; PMID 10386953]
64. PRKACA (cAMP-dependent protein kinase catalytic subunit alpha) inhibits PTPN11 [PhosphoSite, SIGNOR, Wang, iPTMnet; PMID 25802336]
65. PRKCB (Protein kinase C beta type) acts on PTPN11 [HPRD, HPRD-phos, Kinexus, PhosphoPoint, PhosphoSite, SIGNOR, iPTMnet, phosphoELM; PMID 11781100]
66. PRKCH (Protein kinase C eta type) acts on PTPN11 [HPRD, HPRD-phos, Kinexus, PhosphoPoint, PhosphoSite, SIGNOR, iPTMnet, phosphoELM; PMID 11781100]
67. PRKCH (PRKCH upstream open reading frame 2) acts on PTPN11 [HPRD, HPRD-phos, Kinexus, PhosphoPoint, PhosphoSite, SIGNOR, iPTMnet, phosphoELM; PMID 11781100]
68. PTK2B (Protein-tyrosine kinase 2-beta) inhibits PTPN11 [Adhesome, HPRD, Lit-BM-17, NetPath, PhosphoPoint, SPIKE, Wang; PMID 10880513]
69. RET (Proto-oncogene tyrosine-protein kinase receptor Ret) acts on PTPN11 [HPRD, PhosphoPoint; PMID 12959980]
70. TEK (Angiopoietin-1 receptor) acts on PTPN11 [HPRD, PhosphoPoint, Wang; PMID 10521483]
71. TYK2 (Non-receptor tyrosine-protein kinase TYK2) activates PTPN11 [InnateDB, NetPath, Wang; PMID 9794795]
72. VAV1 (Proto-oncogene vav) inhibits PTPN11 [Adhesome; PMID 10592173]
73. Signalling regulators without a cited paper, each activates PTPN11: BDNF, CD80, CD86, FER, GATA2, GNB1, GNG2, HCK, IL6R, JAK3, KIR2DL2, KIR2DL4, KLRD1, LRPPRC, NRG1, PLAU, PRKCD, PRKCE, PRKCQ, PRKD1, PRL, VEGFA [Wang]; CLTC, HAT1 [Cui2007, Wang]; GEM, KIR2DL5B, SIRPB1 [KEGG]; KIR3DL2 [KEGG, Wang]
74. Signalling regulators without a cited paper, each inhibits PTPN11: CD247, CD3D, CD3E, CD3G, CD4, HLA-DRA, HLA-DRB1, MUC20, RHOA [Wang]
75. Signalling regulators without a cited paper, each acts on PTPN11: FGFR3 [PhosphoPoint, Wang]
76. hsa-miR-489-3p targets the mRNA of PTPN11 [miRTarBase; PMID 20700123, 26918448]
77. hsa-miR-181a-5p targets the mRNA of PTPN11 [miRTarBase; PMID 17382377]
78. hsa-miR-23a-3p targets the mRNA of PTPN11 [miRTarBase; PMID 23420868]
79. hsa-miR-505 targets the mRNA of PTPN11 [miRTarBase; PMID 33750466]
80. 92577 inhibits PTPN11 [SIGNOR; PMID 19233143]
81. Small molecules without a cited paper, each acts on PTPN11: 9444 [CancerDrugsDB]
82. Phosphorylation at Thr73 by PRKACA [PhosphoSite, SIGNOR; PMID 25802336]
83. Phosphorylation at Ser189 by PRKACA [PhosphoSite, SIGNOR; PMID 25802336]
84. Phosphorylation at Tyr304 by JAK1 [SIGNOR; PMID 8995399]; JAK2 [SIGNOR; PMID 8995399]
85. Phosphorylation at Tyr327 by JAK1 [KEA, SIGNOR; PMID 8995399]; JAK2 [KEA, SIGNOR; PMID 8995399]
86. Phosphorylation at Tyr546 by PDGFRB [KEA, Li2012, dbPTM, phosphoELM; PMID 11684012, 12531430, 12721296, 8041791]
87. Phosphorylation at Ser580 by PRKCA [KEA; PMID 11781100]; PRKCB [KEA; PMID 11781100]; PRKCH [KEA; PMID 11781100]; PRKCH [KEA; PMID 11781100]
88. Phosphorylation at Tyr584 by PDGFRB [Li2012, dbPTM; PMID 16094384, 17287340, 18083107, 19534553, 19690332]; ALK [KEA; PMID 12522270]
89. Phosphorylation at Ser595 by PRKCA [KEA; PMID 11781100]; PRKCB [KEA; PMID 11781100]; PRKCH [KEA; PMID 11781100]; PRKCH [KEA; PMID 11781100]
90. Binding partners, no direction known: BTLA [HPRD, InnateDB; PMID 12796776]; CAT [DOMINO, HPRD, SPIKE; PMID 15556604]; CAV1 [Adhesome, BioGRID, HINT, HPRD, SPIKE; PMID 12176037, 25672415, 24632723, 16189514]; CBL [Adhesome, HPRD, NetPath, SPIKE; PMID 11157475, 17330819, 18519587]; CBLB [BioGRID, NetPath; PMID 36634415, 12577067]; CCKBR [HPRD, IntAct, Lit-BM-17, SPIKE; PMID 16963136]; CD33 [HINT, HPRD, InnateDB, IntAct, SPIKE, Wang; PMID 10206955, 17947393, 10887109, 17008544, 16189514]; CEACAM1 [Adhesome, HPRD, SPIKE, Wang; PMID 12108545, 9867848, 16189514]; CRK [Adhesome, Wang; PMID 19380743, 9344843]; CRKL [Adhesome, HPRD, Lit-BM-17, NetPath, SPIKE, Wang; PMID 9344843, 23397142, 9660791]; CXCR4 [HPRD, Wang; PMID 11157475]; E2F5 [Cui2007, Wang]; FCGR2B [BioGRID, Wang; PMID 10382761]; FRS3 [HPRD, Wang; PMID 11432792]; FZD2 [Cui2007, Wang]; GAREM1 [NetPath, SPIKE; PMID 19509291]; IFNAR1 [HPRD, SPIKE; PMID 9029147, 16189514]; IL4R [HPRD, NetPath; PMID 11714803]; INPP5D [Adhesome, BioGRID, HPRD, NetPath, SPIKE, Wang; PMID 9110989]; IRS2 [HPRD, NetPath; PMID 8910607, 11788580]; ITGB3 [Adhesome, Wang; PMID 12791772]; KRT18 [Cui2007, NetPath, Wang; PMID 12577067]; LAIR1 [HPRD, SPIKE; PMID 9285412, 16189514]; NCOA2 [Cui2007, Wang]; PECAM1 [HINT, HPRD, IntAct, Lit-BM-17; PMID 10350061, 10704309, 9054388, 9312087, 9774457, 10801826]; PIAS2 [Cui2007, Wang]; PIK3R2 [NetPath, SPIKE, Wang; PMID 16371368, 18950707, 9632795, 9660791]; PILRB [HPRD, NetPath, SPIKE, Wang; PMID 10327049, 11812650]; PLCG1 [Adhesome, HPRD; PMID 15563458, 9020117]; PTPN11 [BioGRID, HINT, NetPath; PMID 9847309, 24935154, 27030275, 27347692, 27362227, 28930683, 29089257, 29214238, 29304282, 30375376, 30375388, 30688459, 30688462, 32064351, 32910655, 32928921, 33722610, 34411482, 34643390, 35310939, 36476046, 36793438, 37774359, 38116446, 9491886, 10449753, 10777583, 10880513, 10973965, 11714803, 11788580, 11812650, 12040451, 12483539, 12577067, 14665621, 15010462, 16371368, 17395158, 18725415, 7523381, 8702859, 9162089, 9254654, 9528781, 9632795, 9660791, 9794795, 9885561]
91. Binding partners, no direction known: PTPN6 [Adhesome, Cui2007, HPRD, Wang; PMID 11812650, 8541543]; SHC1 [Adhesome, HPRD, NetPath, SPIKE, Wang; PMID 10397152, 10650943, 12577067, 16189514]; SIGLEC7 [HPRD, InnateDB; PMID 10499918, 17138568]; SIT1 [HPRD, NetPath, SPIKE, Wang; PMID 10209036, 11433379, 11491537]; SLAMF1 [HPRD, SPIKE, Wang; PMID 11806999, 16189514]; TLK1 [HINT, HuRI; PMID 27229929]; TNFRSF1A [HPRD, SPIKE; PMID 11786908, 16189514]; TRIM32 [HINT, IntAct; PMID 27229929, 25416956, 31515488]; TXNIP [HINT, Lit-BM-17; PMID 26527736, 26919541]

Intercellular roles and location: intracellular, ligand
SIGNOR pathways: Acute Myeloid Leukemia; EGFR Signaling; LIF in PDAC; Leptin Signaling; Noonan syndrome
NetPath pathways: Advanced glycation end-products (AGE/RAGE); Alpha6 Beta4 Integrin; B cell receptor (BCR); Brain-derived neurotrophic factor (BDNF); Epidermal growth factor receptor (EGFR); Fibroblast growth factor-1 (FGF1); Gastrin; Interleukin-1 (IL-1); Interleukin-11 (IL-11); Interleukin-2 (IL-2); Interleukin-3 (IL-3); Interleukin-4 (IL-4); Interleukin-5 (IL-5); Interleukin-6 (IL-6); Interleukin-9 (IL-9); Kit Receptor; Leptin; Oncostatin-M (OSM); Prolactin; T Cell Receptor (TCR); Thymic stromal lymphopoietin (TSLP); Tumor necrosis factor (TNF) alpha
SignaLink pathways: JAK/STAT; Receptor tyrosine kinase; T-cell receptor